Target: ERO1A
Organism: Homo sapiens
Identifier: Q96HE7
Protein name: ERO1-like protein alpha

Regulation collected from pathway and interaction resources:
CUL1+RBX1+SKP1 complex inhibits ERO1A [SIGNOR; PMID 27855403]
DDIT3 (DNA damage-inducible transcript 3 protein) activates ERO1A [SPIKE; PMID 19359519]
DDIT3 (DDIT3 upstream open reading frame protein) activates ERO1A [SPIKE; PMID 19359519]
FAM20C (Extracellular serine/threonine protein kinase FAM20C) activates ERO1A [PhosphoSite, SIGNOR; PMID 29858230]
FBXO6 (F-box only protein 6) inhibits ERO1A [SIGNOR; PMID 27855403]
PPARG (Peroxisome proliferator-activated receptor gamma) induces transcription of ERO1A [GEREDB, TRRUST, DoRothEA confidence D; PMID 17452443, 18177270]
DDIT3 (DNA damage-inducible transcript 3 protein) induces transcription of ERO1A [GOA, KEGG; PMID 15601821]
DDIT3 (DDIT3 upstream open reading frame protein) induces transcription of ERO1A [GOA, KEGG; PMID 15601821]
EPAS1 (Endothelial PAS domain-containing protein 1) regulates transcription of ERO1A [HOCOMOCO, PAZAR, DoRothEA confidence C; PMID 20061373]
Phosphorylation at Ser145 by FAM20C [PhosphoSite, SIGNOR; PMID 29858230]
Binding partners, no direction known: CEBPZ [KEGG]; P4HB [HINT, HPRD, IntAct, SPIKE; PMID 10970843, 11707400, 20802462]; PDIA3 [HINT, HPRD, IntAct, SPIKE; PMID 17170699, 20802462]

Intercellular roles and location: ecm, extracellular, intracellular, secreted